Olfr1033 (MGI:MGI:3030867)
GO-CAM causal activity model. Organism: Mus musculus.

Annotated activities:
- Or5m3b acts causally upstream of or within G protein-coupled receptor signaling pathway [PMID 14611657]
- Or5m3b acts causally upstream of or within sensory perception of smell [PMID 14611657]
- Or5m3b has olfactory receptor activity [PMID 14611657]
Other statements:
- Or5m3b (located in membrane) [PMID 14611657]